Transferred to 1.3.7.15
EC 1.3.99.35
Class: Oxidoreductases > Acting on the CH-CH group of donors > With unknown physiological acceptors

## Comment
  Transferred entry: chlorophyllide a reductase. Now EC 1.3.7.15, chlorophyllide a reductase

## History
  EC 1.3.99.35 created 2014, deleted 2016
